CSNK2A1
Type: protein
Organism: Homo sapiens
Identifier: P68400
Protein name: Casein kinase II subunit alpha

Curated causal relations that act on it:
- TRAF6 (TNF receptor-associated factor 6) up-regulates the activity of CSNK2A1 by binding.
  Evidence (PMID 29733298; Homo sapiens, THP-1 cell): Here, we show that somatic nuclear autoantigenic sperm protein (sNASP) binds to TRAF6 to prevent TRAF6 autoubiquitination in unstimulated macrophages. Following LPS stimulation, a complex consisting of sNASP, TRAF6, IRAK4, and casein kinase 2 (CK2) is formed. CK2 phosphorylates sNASP at serine 158, allowing sNASP to dissociate from TRAF6. Free TRAF6 is then autoubiquitinated, followed by activation of downstream signaling pathways.
- CDK1 (Cyclin-dependent kinase 1) up-regulates CSNK2A1 by phosphorylation at Thr344 (SSMPGGStPVSSANM), Ser362 (ISSVPTPsPLGPLAG), Thr360 (SGISSVPtPSPLGPL), Ser370 (PLGPLAGsPVIAAAN).
  Evidence (PMID 7592773; Homo sapiens): Four residues within this domain, thr-344, thr-360, ser-362, and ser-370, conform to the minimal consensus sequence for p34cdc2 phosphorylationthe high stoichiometry of phosphorylation suggests that phosphorylation could regulate functional properties of ckii and that it could in some way participate in the burst of phosphorylation that accompanies the activation of p34graphic at the ggraphic-m transition
  Evidence (PMID 19941816; Homo sapiens, glioblastoma cell): The mitotic phosphorylation sites on the alpha subunit of casein kinase ii can be phosphorylated in vitro by p34cdc2.
  Evidence (PMID 19941816; Homo sapiens, glioblastoma cell): It has been shown that the c-terminal domains of ck2? Are phosphorylated by cdc2 and interact with the peptidyl-prolyl isomerase pin1 in a cell cycle-dependent manner
- ERK1/2 (protein family: MAPK3, MAPK1) up-regulates CSNK2A1 by phosphorylation at Ser362 (ISSVPTPsPLGPLAG), Thr360 (SGISSVPtPSPLGPL).
  Evidence (PMID 19941816; Homo sapiens, glioblastoma cell): Erk2, which is activated by egfr signaling, directly binds to ck2alpha via the erk2 docking groove and phosphorylates ck2alpha primarily at t360/s362, subsequently enhancing ck2alpha activity
- MAPK1 (Mitogen-activated protein kinase 1) up-regulates CSNK2A1 by phosphorylation at Ser362 (ISSVPTPsPLGPLAG), Thr360 (SGISSVPtPSPLGPL).
  Evidence (PMID 19941816; Homo sapiens, glioblastoma cell): Erk2, which is activated by egfr signaling, directly binds to ck2alpha via the erk2 docking groove and phosphorylates ck2alpha primarily at t360/s362, subsequently enhancing ck2alpha activity
- TWIST1 (Twist-related protein 1) down-regulates CSNK2A1 (indirect).
  Evidence (PMID 22975381; Homo sapiens): Ck2-mediated phosphorylation at ser392 of p53 was attenuated in the presence of recombinant twist1